An enzyme

Reaction
* GDP-beta-L-fucose + NADP+ = GDP-4-dehydro-alpha-D-rhamnose + NADPH + H+

Reactions in KEGG
* GDP-4-dehydro-6-deoxy-D-mannose <=> GDP-4-keto-6-L-deoxygalactose (R07059)
* GDP-4-keto-6-L-deoxygalactose + NADPH + H+ <=> GDP-L-fucose + NADP+ (R07060)
* GDP-L-fucose + NADP+ <=> GDP-4-dehydro-6-deoxy-D-mannose + NADPH + H+ (R05692)

Substrates
* GDP-beta-L-fucose; NADP+

Products
* GDP-4-dehydro-alpha-D-rhamnose; NADPH; H+

Pathways
* Fructose and mannose metabolism (map00051)
* O-Antigen nucleotide sugar biosynthesis (map00541)
* Metabolic pathways (map01100)

Name of this enzyme: GDP-L-fucose synthase
EC 1.1.1.271
Class: Oxidoreductases > Acting on the CH-OH group of donors > With NAD+ or NADP+ as acceptor
Systematic name: GDP-beta-L-fucose:NADP+ 4-oxidoreductase (3,5-epimerizing)
Also called: GDP-4-keto-6-deoxy-D-mannose-3,5-epimerase-4-reductase; GDP-L-fucose:NADP+ 4-oxidoreductase (3,5-epimerizing)

Comment
* Both human and Escherichia coli enzymes can use NADH in place of NADPH to a slight extent.

Orthologs
* GDP-L-fucose synthase (TSTA3, fcl, K02377): human GFUS; Arabidopsis GER2, GER1; E. coli fcl

History
* EC 1.1.1.271 created 2002, modified 2003

References
* Chang S et al. An epimerase-reductase in L-fucose synthesis. J Biol Chem 263:1693-7 (1988) PMID:3338988
* Mattila P et al. Functional expression of Escherichia coli enzymes synthesizing GDP-L-fucose from inherent GDP-D-mannose in Saccharomyces cerevisiae. Glycobiology 10:1041-7 (2000) PMID:11030750
* Menon S et al. Stereochemical course and steady state mechanism of the reaction catalyzed by the GDP-fucose synthetase from Escherichia coli. J Biol Chem 274:26743-50 (1999) PMID:10480878
* Somers WS et al. GDP-fucose synthetase from Escherichia coli: structure of a unique member of the short-chain dehydrogenase/reductase family that catalyzes two distinct reactions at the same active site. Structure 6:1601-12 (1998) PMID:9862812
